NEK4 (Homo sapiens): relations recorded in Comparative Toxicogenomics Database
Pathway Commons computed the links between genes from records about chemicals. Many just mean that two genes share a chemical or a treatment in the cited papers.

NEK4 is affected by 17beta-estradiol [PMID 22574217]; 2,3,7,8-tetrachlorodibenzodioxine [PMID 11007951, 17101203, 19770486]; 2,3-dimethoxynaphthalene-1,4-dione [PMID 19031421]; 5-fluorouracil [PMID 16709241]; Arsenic [PMID 25304211]; CGP 52608 [PMID 28238834]; FR900359 [PMID 37730182]; Resveratrol [PMID 23557933]; all-trans-retinoic acid [PMID 33167477]; benzo[a]pyrene diol epoxide I [PMID 26238291]; butanal [PMID 26079696]; caffeine [PMID 35688186]; copper(II) sulfate [PMID 19549813]; cyclosporin A [PMID 27989131]; formaldehyde [PMID 27905399]; gold molecular entity [PMID 34973136]; methyl methanesulfonate [PMID 23649840]; nickel atom [PMID 19031421]; ozone [PMID 35430440]; paracetamol [PMID 22230336]; quercetin [PMID 21632981]; valproic acid [PMID 15901671, 29154799].
NEK4 is in a complex with RORA.